Reactions and enzymes of one metabolic pathway
1. 2-oxo-2H-pyran-4,6-dicarboxylate + H2O = (1E)-4-oxobut-1-ene-1,2,4-tricarboxylate
   enzyme: 2-pyrone-4,6-dicarboxylate lactonase (EC 3.1.1.57)
   note: natural substrates
   ids: KEGG R04277; MetaCyc RXN-2462; BRENDA BR47925
2. 2-hydroxy-4-oxobutane-1,2,4-tricarboxylate = (1E,3E)-4-hydroxybuta-1,3-diene-1,2,4-tricarboxylate + H2O
   enzyme:  (EC 4.2.1); 4-oxalomesaconate hydratase (EC 4.2.1.83)
   note: natural substrates
   ids: KEGG R04399; MetaCyc RXN-2463; BRENDA BR48332,BS429677
3. 4-carboxy-4-hydroxy-2-oxoadipate = oxaloacetate + pyruvate
   enzyme: 4-hydroxy-4-methyl-2-oxoglutarate aldolase (EC 4.1.3.17) [Saccharomyces cerevisiae S288C YER010C; Arabidopsis thaliana At3g02770, At5g16450, At5g56260]; 4-carboxy-4-hydroxy-2-oxoadipate aldolase (EC 4.1.3.B3)
   note: natural substrates
   ids: KEGG R00350; MetaCyc RXN-2464; SABIO-RK 823; BRENDA BR49932
4. 3-O-Methylgallate + Oxygen <=> 2-Pyrone-4,6-dicarboxylate + Methanol
   enzyme:  (EC 1.13.11); protocatechuate 4,5-dioxygenase (EC 1.13.11.8)
   note: natural substrates
   ids: KEGG R04280; MetaCyc METHYLGALLATE-RXN
5. (1E)-4-oxobut-1-ene-1,2,4-tricarboxylate = (1E,3E)-4-hydroxybuta-1,3-diene-1,2,4-tricarboxylate
   enzyme: 4-oxalomesaconate tautomerase (EC 5.3.2.8)
   note: natural substrates
   ids: KEGG R07839; MetaCyc RXN-9983; BRENDA BR49625
6. oxaloacetate = pyruvate + CO2
   enzyme: oxaloacetate decarboxylase (EC 4.1.1.112) [Homo sapiens FAHD1; Mus musculus Fahd1; Saccharomyces cerevisiae S288C YER010C; Escherichia coli K-12 eda; Arabidopsis thaliana At3g02770, At5g16450, At5g56260; Bacillus subtilis subsp. subtilis str. 168 yisK]; phosphoenolpyruvate carboxykinase (GTP) (EC 4.1.1.32) [Homo sapiens PCK1, PCK2; Mus musculus Pck1, Pck2]; 4-hydroxy-2-oxoheptanedioate aldolase (EC 4.1.2.52); 4-Hydroxy-2-oxoglutarate aldolase (EC 4.1.3.16) [Homo sapiens HOGA1; Mus musculus Hoga1]; 4-hydroxy-4-methyl-2-oxoglutarate aldolase (EC 4.1.3.17) [Saccharomyces cerevisiae S288C YER010C; Arabidopsis thaliana At3g02770, At5g16450, At5g56260]; 4-hydroxy-2-oxovalerate aldolase (EC 4.1.3.39) [Escherichia coli K-12 mhpE]; (4S)-4-hydroxy-2-oxoglutarate aldolase (EC 4.1.3.42) [Escherichia coli K-12 eda]; 4-hydroxy-2-oxohexanoate aldolase (EC 4.1.3.43); cystathionine gamma-lyase (EC 4.4.1.1) [Homo sapiens CTH; Mus musculus Cth; Saccharomyces cerevisiae S288C CYS3; Arabidopsis thaliana DES1; Bacillus subtilis subsp. subtilis str. 168 mccB]; oxaloacetate decarboxylase (Na+ extruding) (EC 7.2.4.2); malate dehydrogenase (oxaloacetate-decarboxylating) (EC 1.1.1.38) [Homo sapiens ME2; Mus musculus Me2; Saccharomyces cerevisiae S288C MAE1; Escherichia coli K-12 maeA; Bacillus subtilis subsp. subtilis str. 168 mleA, maeA, malS]; malate dehydrogenase (oxaloacetate-decarboxylating) (NADP+) (EC 1.1.1.40) [Homo sapiens ME3, ME1; Mus musculus Me3, Me1; Escherichia coli K-12 maeB; Arabidopsis thaliana NADP-ME1, NADP-ME2, NADP-ME3, NADP-ME4; Bacillus subtilis subsp. subtilis str. 168 ytsJ]
   note: natural substrates
   ids: KEGG R00217; MetaCyc OXALODECARB-RXN; SABIO-RK 149; BRENDA BR289
Gene names in square brackets are Swiss-Prot proteins with that EC number.

Pathway: methylgallate degradation (MetaCyc pathway; reactions matched in BKMS-react)